# neuromedin U-25
Type: peptide

Targets:
1. NMU1 receptor [NMUR1] (agonist; pKi 9.6; human; PMID 15292653)
2. NMU1 receptor [NMUR1] (agonist, full agonist; pEC50 8.3-8.9; human; PMID 10894543, 10899166, 15292653)
3. NMU2 receptor [NMUR2] (agonist; pKi 9.9; human; PMID 15292653)
4. NMU2 receptor [NMUR2] (agonist, full agonist; pEC50 8.6-9.0; human; PMID 10894543, 10899166, 15292653)